Clemizole (USAN/INN)
KEGG drug D13060

[Properties]
Formula: C19H20ClN3
Exact mass: 325.1346
Mol weight: 325.83

[Efficacy]
Anticonvulsant, TRP channel inhibitor

[Targets]
TRPC5

[Pathways of the targets]
Axon guidance (hsa04360)

[Classification]
Target-based classification of drugs > Ion channels > Voltage-gated ion channels > Transient receptor potential channels > TRPC5

[Comment]
Treatment of convulsions in Dravet syndrome and Lennox-Gastaut syndrome
Chemical structure group: DG02846

[Cross-references]
CAS: 442-52-4
PubChem: 505917333
